A KEGG ortholog group

Pathways
- Two-component system (map02020)
- Quorum sensing (map02024)

This ortholog is competence factor transport accessory protein ComB.
KEGG ortholog K12293
Symbol: comB

Cross-references
- TC: 8.A.1.4.2

References
- Martin B et al. Independent evolution of competence regulatory cascades in streptococci? Trends Microbiol 14:339-45 (2006) doi:10.1016/j.tim.2006.06.007
- Hui FM et al. Competence for genetic transformation in Streptococcus pneumoniae: organization of a regulatory locus with homology to two lactococcin A secretion genes. Gene 153:25-31 (1995) PMID:7883181
